SMCO4 (Homo sapiens): relations recorded in Comparative Toxicogenomics Database
Pathway Commons computed the links between genes from records about chemicals. Many just mean that two genes share a chemical or a treatment in the cited papers.

SMCO4 has its expression controlled by NOG [PMID 27188386]; PIK3CA [PMID 20453058].
SMCO4 is affected by (-)-epigallocatechin 3-gallate [PMID 22079256]; 17beta-estradiol [PMID 23019147]; 5-aza-2'-deoxycytidine [PMID 23300844]; Arsenic [PMID 32525701]; aflatoxin B1 [PMID 30157460]; all-trans-retinoic acid [PMID 21934132, 23724009]; benzo[a]pyrene [PMID 27901495]; benzo[a]pyrene diol epoxide I [PMID 19150397, 20382639]; bisphenol A [PMID 31601247]; chromium(6+) [PMID 30690063]; cisplatin [PMID 23300844, 27594783]; copper(II) sulfate [PMID 19549813]; cyclosporin A [PMID 20106945, 27989131]; dorsomorphin [PMID 27188386]; nickel atom [PMID 23195993]; potassium chromate [PMID 22079256, 22714537]; protein kinase inhibitor [PMID 28003376]; silicon dioxide [PMID 25351596]; sunitinib [PMID 31533062]; trichostatin A [PMID 26272509, 27188386]; urethane [PMID 28818685]; valproic acid [PMID 25716160, 29154799]; zoledronic acid [PMID 24714768].